# (+)-camphor 6-endo-hydroxylase
EC 1.14.15.10
Class: Oxidoreductases > Acting on paired donors, with incorporation or reduction of molecular oxygen > With reduced iron-sulfur protein as one donor, and incorporation of one atom of oxygen into the other donor
Systematic name: (+)-camphor,reduced putidaredoxin:oxygen oxidoreductase (6-endo-hydroxylating)
Also called: P450camr

## Reaction
- (+)-camphor + reduced putidaredoxin + O2 = (+)-6-endo-hydroxycamphor + oxidized putidaredoxin + H2O

## Reactions in KEGG
- (+)-Camphor + Reduced putidaredoxin + Oxygen <=> (+)-6-endo-Hydroxycamphor + Oxidized putidaredoxin + H2O (R10047)

## Substrates
- (+)-camphor; reduced putidaredoxin; O2

## Products
- (+)-6-endo-hydroxycamphor; oxidized putidaredoxin; H2O

## Pathways
- Pinene, camphor and geraniol degradation (map00907)

## Comment
- A cytochrome P-450 monooxygenase from the bacterium Rhodococcus sp. NCIMB 9784.

## History
- EC 1.14.15.10 created 2012

## References
- Grogan G et al. P450(camr), a cytochrome P450 catalysing the stereospecific 6- endo-hydroxylation of (1 R)-(+)-camphor. Appl Microbiol Biotechnol 59:449-54 (2002) PMID:12172608
